Relations of Homo sapiens APOC1P1 in Comparative Toxicogenomics Database, through Pathway Commons

APOC1P1 is affected by N,N-diethyl-m-toluamide [PMID 28991164]; aflatoxin B1 [PMID 27153756]; benzo[a]pyrene [PMID 27901495]; bisphenol A [PMID 31601247]; fipronil [PMID 28991164]; tris(2-butoxyethyl) phosphate [PMID 29024780].